salvage pathways of adenine, hypoxanthine and their nucleosides
GO-CAM causal activity model. Organism: Saccharomyces cerevisiae S288C.

Activities in causal order:
1. adenine deaminase activity, enabled by AAH1 [automatically integrated combinatorial: GO_REF:0000123]
   water + hydron + adenine => hypoxanthine + ammonium [GO_REF:0000123]
   occurs in: cytosol [GO_REF:0000123]
   part of: purine-containing compound salvage [GO_REF:0000123]
   provides input for step 5 (HPT1 hypoxanthine phosphoribosyltransferase activity) [automatically integrated combinatorial: GO_REF:0000123]

2. adenosine kinase activity, enabled by ADO1 [automatically integrated combinatorial: GO_REF:0000123]
   adenosine + ATP(4-) => hydron + adenosine 5'-monophosphate(2-) + ADP(3-) [GO_REF:0000123]
   occurs in: cytosol [GO_REF:0000123]
   part of: purine-containing compound salvage [GO_REF:0000123]
   provides input for step 7 (AMD1 AMP deaminase activity) [automatically integrated combinatorial: GO_REF:0000123]

3. adenine phosphoribosyltransferase activity, enabled by APT1 [automatically integrated combinatorial: GO_REF:0000123]
   adenine + 5-O-phosphonato-alpha-D-ribofuranosyl diphosphate(5-) => diphosphoric acid + adenosine 5'-monophosphate(2-) [GO_REF:0000123]
   occurs in: cytosol [GO_REF:0000123]
   part of: purine-containing compound salvage [GO_REF:0000123]
   provides input for step 7 (AMD1 AMP deaminase activity) [automatically integrated combinatorial: GO_REF:0000123]

4. purine-nucleoside phosphorylase activity, enabled by PNP1 [automatically integrated combinatorial: GO_REF:0000123]
   inosine + hydrogenphosphate => hypoxanthine + alpha-D-ribose 1-phosphate(2-) [GO_REF:0000123]
   occurs in: cytosol [GO_REF:0000123]
   part of: purine-containing compound salvage [GO_REF:0000123]
   provides input for step 5 (HPT1 hypoxanthine phosphoribosyltransferase activity) [automatically integrated combinatorial: GO_REF:0000123]

5. hypoxanthine phosphoribosyltransferase activity, enabled by HPT1 [automatically integrated combinatorial: GO_REF:0000123]
   hypoxanthine + 5-O-phosphonato-alpha-D-ribofuranosyl diphosphate(5-) => diphosphoric acid + IMP(2-) [GO_REF:0000123]
   occurs in: cytosol [GO_REF:0000123]
   part of: purine-containing compound salvage [GO_REF:0000123]

6. adenine phosphoribosyltransferase activity, enabled by APT2 [automatically integrated combinatorial: GO_REF:0000123]
   5-O-phosphonato-alpha-D-ribofuranosyl diphosphate(5-) + adenine => adenosine 5'-monophosphate(2-) + diphosphoric acid [GO_REF:0000123]
   occurs in: cytosol [GO_REF:0000123]
   part of: purine-containing compound salvage
   provides input for step 7 (AMD1 AMP deaminase activity) [automatically integrated combinatorial: GO_REF:0000123]

7. AMP deaminase activity, enabled by AMD1 [automatically integrated combinatorial: GO_REF:0000123]
   water + hydron + adenosine 5'-monophosphate(2-) => ammonium + IMP(2-) [GO_REF:0000123]
   occurs in: cytosol [GO_REF:0000123]
   part of: purine-containing compound salvage [GO_REF:0000123]

Gene products: AAH1, ADO1, AMD1, APT1, APT2, HPT1, PNP1